Ortholog: phosphonoacetate hydrolase
KEGG ortholog K19670
Symbol: phnA
EC: 3.11.1.2

Reactions catalysed:
- Phosphonoacetate + H2O <=> Acetate + Orthophosphate (R00318)

Pathways:
- Phosphonate and phosphinate metabolism (map00440)
- Metabolic pathways (map01100)
- Microbial metabolism in diverse environments (map01120)

Functional classification:
- Enzymes > 3. Hydrolases > 3.11  Acting on carbon-phosphorus bonds > 3.11.1  Acting on carbon-phosphorus bonds (only sub-subclass identified to date) > 3.11.1.2  phosphonoacetate hydrolase

Cross-references:
- COG: COG1524
- GO: 0047400

References:
- McGrath JW et al. The purification and properties of phosphonoacetate hydrolase, a novel carbon-phosphorus bond-cleavage enzyme from Pseudomonas fluorescens 23F. Eur J Biochem 234:225-30 (1995) PMID:8529644
